L-phenylalanine(in) = L-phenylalanine(out)
Rhea reaction RHEA:27950

Left side:
- L-phenylalanine [L-phenylalanine zwitterion] (inside): CHEBI:58095; formula C9H11NO2, charge 0; SMILES [NH3+][C@@H](Cc1ccccc1)C(=O)[O-]
Right side:
- L-phenylalanine [L-phenylalanine zwitterion] (outside): CHEBI:58095; formula C9H11NO2, charge 0; SMILES [NH3+][C@@H](Cc1ccccc1)C(=O)[O-]
Reaction SMILES (left to right): [NH3+][C@@H](CC1=CC=CC=C1)C(=O)[O-]>>[NH3+][C@@H](CC1=CC=CC=C1)C(=O)[O-]
Status: approved, transport across a membrane, chemically balanced.
Cross-references: Reactome R-HSA-352103.3; Reactome R-HSA-352107.3; Reactome R-HSA-352158.3; Reactome R-HSA-352191.4; Reactome R-HSA-352232.6; MetaCyc RXN66-445

Enzymes curated in Swiss-Prot (16 proteins, 8 organisms):
- Homo sapiens (Human): SLC43A1, Large neutral amino acids transporter small subunit 3 (O75387; experimental; PMID:12930836); SLC43A2, Large neutral amino acids transporter small subunit 4 (Q8N370; experimental; PMID:15659399, PMID:30379325); SLC16A10, Monocarboxylate transporter 10 (Q8TF71; physiological direction left-to-right and right-to-left; experimental; PMID:11827462); SLCO3A1, Solute carrier organic anion transporter family member 3A1 (Q9UIG8; experimental; PMID:39206635)
- Mus musculus (Mouse): Slc16a10, Monocarboxylate transporter 10 (Q3U9N9; physiological direction left-to-right and right-to-left; experimental; PMID:16245314); Slc43a1, Large neutral amino acids transporter small subunit 3 (Q8BSM7; experimental; PMID:17322374); Slc43a2, Large neutral amino acids transporter small subunit 4 (Q8CGA3; experimental; PMID:25480797, PMID:15659399); Slco3a1, Solute carrier organic anion transporter family member 3A1 (Q8R3L5; by similarity)
- Rattus norvegicus (Rat): Slc16a10, Monocarboxylate transporter 10 (Q91Y77; physiological direction left-to-right and right-to-left; experimental; PMID:11278508); Slco3a1, Solute carrier organic anion transporter family member 3A1 (Q99N02; by similarity)
- Bos taurus (Bovine): SLC43A2, Large neutral amino acids transporter small subunit 4 (Q0VCM6; by similarity); SLCO3A1, Solute carrier organic anion transporter family member 3A1 (Q8HYW2; by similarity)
- Danio rerio (Zebrafish) (Brachydanio rerio): slc16a10, Monocarboxylate transporter 10 (A1L1W9; physiological direction left-to-right and right-to-left; by similarity)
- Escherichia coli (strain K12): yddG, Aromatic amino acid exporter YddG (P46136; curator inference; PMID:17784858)
- Pongo abelii (Sumatran orangutan) (Pongo pygmaeus abelii): SLC43A2, Large neutral amino acids transporter small subunit 4 (Q5RF58; by similarity)
- Xenopus tropicalis (Western clawed frog) (Silurana tropicalis): slc43a2, Large neutral amino acids transporter small subunit 4 (A4IHK6; by similarity)

Literature: PMID:15659399, PMID:12930836, PMID:28091567
